Organism: Aspergillus luchuensis (strain CBS 106.47)

Member: Malformin synthetase mlfA, gene mlfA, UniProt A0A1M3T4K3, EC 6.3.2.-
  Function: Nonribosomal peptide synthetase; part of the gene cluster that mediates the biosynthesis of malformins, cyclic pentapeptides with a disulfide bond between 2 consecutive cysteins, that show potential anti-tumor as well as antimalarial and antitrypanosomal properties (PubMed:30560908). The nonribosomal peptide synthetase mlfA is responsible of the formation of the cyclic pentapeptide (Probable). The malformin biosynthesis clusters in malformin-producing fungi also contain enzymes involved in the formation of the disulfide bond between the two consecutive cysteins within malformins, in addition to additional tailoring enzymes such as methyltransferases or oxidoreductases. They are also composed of up to 4 major facilitator superfamily transporters, and transcription factors probably involved in the regulation of the expression of those clusters (Probable).
  Evidence for the pathway: curator inference (PMID:30560908)

Pathway: Secondary metabolite biosynthesis in Aspergillus luchuensis (strain CBS 106.47).
